L-arginine degradation via ADI pathway in Borreliella afzelii (Borrelia afzelii)

Class: Amino-acid degradation

Sub-pathway: carbamoyl phosphate from L-arginine
Step 1 of 2: Arginine deiminase, gene arcA, UniProt O51896, EC 3.5.3.6
  L-arginine + H2O = L-citrulline + NH4(+) [RHEA:19597]
  Location: Cytoplasm
Step 2 of 2: Ornithine carbamoyltransferase, catabolic, gene arcB, UniProt O51897, EC 2.1.3.3
  carbamoyl phosphate + L-ornithine = L-citrulline + phosphate + H(+) [RHEA:19513]
  Location: Cytoplasm
